Benzo(a)pyrene
Perinereis nuntia, Comparative Toxicogenomics Database, MeSH D001564

Benzo(a)pyrene results in increased expression of mRNA:
- ALDH, CASP8, CERK, CUL7, CYP3A, ERCC1, GPX3, GPX5, MCM5.L, NSMCE1, PDCD10, PRKN, RBM4, SMC5 (PMID 21774909)

Benzo(a)pyrene results in decreased expression of mRNA:
- FAIM2, REXO4 (PMID 21774909)
